Model for CYP2D6 activity (SBML model, repository matthiaskoenig/sbmlutils)

Model for CYP2D6 activity
Allele activity information was used to determine enzymatic activity of CYP2D6.
The content of this model has been carefully created in a manual research effort. This file has been created by Matthias König using sbmlutils. For questions contact [e-mail removed].
Copyright © 2021 Matthias König.
This work is licensed under a Creative Commons Attribution 4.0 International License.
Redistribution and use of any part of this model, with or without modification, are permitted provided that the following conditions are met:
Redistributions of this SBML file must retain the above copyright notice, this list of conditions and the following disclaimer.
Redistributions in a different form must reproduce the above copyright notice, this list of conditions and the following disclaimer in the documentation and/or other materials provided with the distribution.


Rules and equations
- cyp2d6_activity1 = {cyp2d6_ac if cyp2d6_allele1 = -1; cyp2d6_a0 if cyp2d6_allele1 = 0; cyp2d6_a1 if cyp2d6_allele1 = 1; cyp2d6_a2 if cyp2d6_allele1 = 2; cyp2d6_a3 if cyp2d6_allele1 = 3; cyp2d6_a4 if cyp2d6_allele1 = 4; cyp2d6_a5 if cyp2d6_allele1 = 5; cyp2d6_a6 if cyp2d6_allele1 = 6; cyp2d6_a7 if cyp2d6_allele1 = 7; cyp2d6_a8 if cyp2d6_allele1 = 8; cyp2d6_a9 if cyp2d6_allele1 = 9; cyp2d6_a10 if cyp2d6_allele1 = 10; cyp2d6_a11 if cyp2d6_allele1 = 11; cyp2d6_a12 if cyp2d6_allele1 = 12; cyp2d6_a13 if cyp2d6_allele1 = 13; cyp2d6_a14 if cyp2d6_allele1 = 14; cyp2d6_a15 if cyp2d6_allele1 = 15; cyp2d6_a16 if cyp2d6_allele1 = 16; cyp2d6_a17 if cyp2d6_allele1 = 17; cyp2d6_a18 if cyp2d6_allele1 = 18; cyp2d6_a19 if cyp2d6_allele1 = 19; cyp2d6_a20 if cyp2d6_allele1 = 20; cyp2d6_a21 if cyp2d6_allele1 = 21; cyp2d6_a22 if cyp2d6_allele1 = 22; cyp2d6_a23 if cyp2d6_allele1 = 23; cyp2d6_a24 if cyp2d6_allele1 = 24; cyp2d6_a25 if cyp2d6_allele1 = 25; cyp2d6_a26 if cyp2d6_allele1 = 26; cyp2d6_a27 if cyp2d6_allele1 = 27; cyp2d6_a28 if cyp2d6_allele1 = 28; cyp2d6_a29 if cyp2d6_allele1 = 29; cyp2d6_a30 if cyp2d6_allele1 = 30; cyp2d6_a31 if cyp2d6_allele1 = 31; cyp2d6_a32 if cyp2d6_allele1 = 32; cyp2d6_a33 if cyp2d6_allele1 = 33; cyp2d6_a34 if cyp2d6_allele1 = 34; cyp2d6_a35 if cyp2d6_allele1 = 35; cyp2d6_a36 if cyp2d6_allele1 = 36; cyp2d6_a37 if cyp2d6_allele1 = 37; cyp2d6_a38 if cyp2d6_allele1 = 38; cyp2d6_a39 if cyp2d6_allele1 = 39; cyp2d6_a40 if cyp2d6_allele1 = 40; cyp2d6_a41 if cyp2d6_allele1 = 41; cyp2d6_a42 if cyp2d6_allele1 = 42; cyp2d6_a43 if cyp2d6_allele1 = 43; cyp2d6_a44 if cyp2d6_allele1 = 44; cyp2d6_a45 if cyp2d6_allele1 = 45; cyp2d6_a46 if cyp2d6_allele1 = 46; cyp2d6_a47 if cyp2d6_allele1 = 47; cyp2d6_a48 if cyp2d6_allele1 = 48; cyp2d6_a49 if cyp2d6_allele1 = 49; cyp2d6_a50 if cyp2d6_allele1 = 50; cyp2d6_a51 if cyp2d6_allele1 = 51; cyp2d6_a52 if cyp2d6_allele1 = 52; cyp2d6_a53 if cyp2d6_allele1 = 53; cyp2d6_a54 if cyp2d6_allele1 = 54; cyp2d6_a55 if cyp2d6_allele1 = 55; cyp2d6_a56 if cyp2d6_allele1 = 56; cyp2d6_a57 if cyp2d6_allele1 = 57; cyp2d6_a58 if cyp2d6_allele1 = 58; cyp2d6_a59 if cyp2d6_allele1 = 59; cyp2d6_a60 if cyp2d6_allele1 = 60; cyp2d6_a61 if cyp2d6_allele1 = 61; cyp2d6_a62 if cyp2d6_allele1 = 62; cyp2d6_a63 if cyp2d6_allele1 = 63; cyp2d6_a64 if cyp2d6_allele1 = 64; cyp2d6_a65 if cyp2d6_allele1 = 65; cyp2d6_a66 if cyp2d6_allele1 = 66; cyp2d6_a67 if cyp2d6_allele1 = 67; cyp2d6_a68 if cyp2d6_allele1 = 68; cyp2d6_a69 if cyp2d6_allele1 = 69; cyp2d6_a70 if cyp2d6_allele1 = 70; cyp2d6_a71 if cyp2d6_allele1 = 71; cyp2d6_a72 if cyp2d6_allele1 = 72; cyp2d6_a73 if cyp2d6_allele1 = 73; cyp2d6_a74 if cyp2d6_allele1 = 74; cyp2d6_a75 if cyp2d6_allele1 = 75; cyp2d6_a76 if cyp2d6_allele1 = 76; cyp2d6_a77 if cyp2d6_allele1 = 77; cyp2d6_a78 if cyp2d6_allele1 = 78; cyp2d6_a79 if cyp2d6_allele1 = 79; cyp2d6_a80 if cyp2d6_allele1 = 80; cyp2d6_a81 if cyp2d6_allele1 = 81; cyp2d6_a82 if cyp2d6_allele1 = 82; cyp2d6_a83 if cyp2d6_allele1 = 83; cyp2d6_a84 if cyp2d6_allele1 = 84; otherwise cyp2d6_ac}
- cyp2d6_activity2 = {cyp2d6_ac if cyp2d6_allele2 = -1; cyp2d6_a0 if cyp2d6_allele2 = 0; cyp2d6_a1 if cyp2d6_allele2 = 1; cyp2d6_a2 if cyp2d6_allele2 = 2; cyp2d6_a3 if cyp2d6_allele2 = 3; cyp2d6_a4 if cyp2d6_allele2 = 4; cyp2d6_a5 if cyp2d6_allele2 = 5; cyp2d6_a6 if cyp2d6_allele2 = 6; cyp2d6_a7 if cyp2d6_allele2 = 7; cyp2d6_a8 if cyp2d6_allele2 = 8; cyp2d6_a9 if cyp2d6_allele2 = 9; cyp2d6_a10 if cyp2d6_allele2 = 10; cyp2d6_a11 if cyp2d6_allele2 = 11; cyp2d6_a12 if cyp2d6_allele2 = 12; cyp2d6_a13 if cyp2d6_allele2 = 13; cyp2d6_a14 if cyp2d6_allele2 = 14; cyp2d6_a15 if cyp2d6_allele2 = 15; cyp2d6_a16 if cyp2d6_allele2 = 16; cyp2d6_a17 if cyp2d6_allele2 = 17; cyp2d6_a18 if cyp2d6_allele2 = 18; cyp2d6_a19 if cyp2d6_allele2 = 19; cyp2d6_a20 if cyp2d6_allele2 = 20; cyp2d6_a21 if cyp2d6_allele2 = 21; cyp2d6_a22 if cyp2d6_allele2 = 22; cyp2d6_a23 if cyp2d6_allele2 = 23; cyp2d6_a24 if cyp2d6_allele2 = 24; cyp2d6_a25 if cyp2d6_allele2 = 25; cyp2d6_a26 if cyp2d6_allele2 = 26; cyp2d6_a27 if cyp2d6_allele2 = 27; cyp2d6_a28 if cyp2d6_allele2 = 28; cyp2d6_a29 if cyp2d6_allele2 = 29; cyp2d6_a30 if cyp2d6_allele2 = 30; cyp2d6_a31 if cyp2d6_allele2 = 31; cyp2d6_a32 if cyp2d6_allele2 = 32; cyp2d6_a33 if cyp2d6_allele2 = 33; cyp2d6_a34 if cyp2d6_allele2 = 34; cyp2d6_a35 if cyp2d6_allele2 = 35; cyp2d6_a36 if cyp2d6_allele2 = 36; cyp2d6_a37 if cyp2d6_allele2 = 37; cyp2d6_a38 if cyp2d6_allele2 = 38; cyp2d6_a39 if cyp2d6_allele2 = 39; cyp2d6_a40 if cyp2d6_allele2 = 40; cyp2d6_a41 if cyp2d6_allele2 = 41; cyp2d6_a42 if cyp2d6_allele2 = 42; cyp2d6_a43 if cyp2d6_allele2 = 43; cyp2d6_a44 if cyp2d6_allele2 = 44; cyp2d6_a45 if cyp2d6_allele2 = 45; cyp2d6_a46 if cyp2d6_allele2 = 46; cyp2d6_a47 if cyp2d6_allele2 = 47; cyp2d6_a48 if cyp2d6_allele2 = 48; cyp2d6_a49 if cyp2d6_allele2 = 49; cyp2d6_a50 if cyp2d6_allele2 = 50; cyp2d6_a51 if cyp2d6_allele2 = 51; cyp2d6_a52 if cyp2d6_allele2 = 52; cyp2d6_a53 if cyp2d6_allele2 = 53; cyp2d6_a54 if cyp2d6_allele2 = 54; cyp2d6_a55 if cyp2d6_allele2 = 55; cyp2d6_a56 if cyp2d6_allele2 = 56; cyp2d6_a57 if cyp2d6_allele2 = 57; cyp2d6_a58 if cyp2d6_allele2 = 58; cyp2d6_a59 if cyp2d6_allele2 = 59; cyp2d6_a60 if cyp2d6_allele2 = 60; cyp2d6_a61 if cyp2d6_allele2 = 61; cyp2d6_a62 if cyp2d6_allele2 = 62; cyp2d6_a63 if cyp2d6_allele2 = 63; cyp2d6_a64 if cyp2d6_allele2 = 64; cyp2d6_a65 if cyp2d6_allele2 = 65; cyp2d6_a66 if cyp2d6_allele2 = 66; cyp2d6_a67 if cyp2d6_allele2 = 67; cyp2d6_a68 if cyp2d6_allele2 = 68; cyp2d6_a69 if cyp2d6_allele2 = 69; cyp2d6_a70 if cyp2d6_allele2 = 70; cyp2d6_a71 if cyp2d6_allele2 = 71; cyp2d6_a72 if cyp2d6_allele2 = 72; cyp2d6_a73 if cyp2d6_allele2 = 73; cyp2d6_a74 if cyp2d6_allele2 = 74; cyp2d6_a75 if cyp2d6_allele2 = 75; cyp2d6_a76 if cyp2d6_allele2 = 76; cyp2d6_a77 if cyp2d6_allele2 = 77; cyp2d6_a78 if cyp2d6_allele2 = 78; cyp2d6_a79 if cyp2d6_allele2 = 79; cyp2d6_a80 if cyp2d6_allele2 = 80; cyp2d6_a81 if cyp2d6_allele2 = 81; cyp2d6_a82 if cyp2d6_allele2 = 82; cyp2d6_a83 if cyp2d6_allele2 = 83; cyp2d6_a84 if cyp2d6_allele2 = 84; otherwise cyp2d6_ac}
- cyp2d6_activity = cyp2d6_activity1 + cyp2d6_activity2

Parameters
cyp2d6_a0 (*1 activity) = 1; cyp2d6_a1 (*10 activity) = 0.25; cyp2d6_a2 (*100 activity) = 0; cyp2d6_a3 (*101 activity) = 0; cyp2d6_a4 (*10x2 activity) = 0.5; cyp2d6_a5 (*11 activity) = 0; cyp2d6_a6 (*114 activity) = 0; cyp2d6_a7 (*12 activity) = 0; cyp2d6_a8 (*120 activity) = 0; cyp2d6_a9 (*124 activity) = 0; cyp2d6_a10 (*129 activity) = 0; cyp2d6_a11 (*13 activity) = 0
cyp2d6_a12 (*14 activity) = 0.5; cyp2d6_a13 (*15 activity) = 0; cyp2d6_a14 (*17 activity) = 0.5; cyp2d6_a15 (*17x2 activity) = 1; cyp2d6_a16 (*18 activity) = 0; cyp2d6_a17 (*19 activity) = 0; cyp2d6_a18 (*1x2 activity) = 2; cyp2d6_a19 (*1x3 activity) = 3; cyp2d6_a20 (*1x4 activity) = 4; cyp2d6_a21 (*1x5 activity) = 5; cyp2d6_a22 (*1x6 activity) = 6; cyp2d6_a23 (*2 activity) = 1
cyp2d6_a24 (*20 activity) = 0; cyp2d6_a25 (*21 activity) = 0; cyp2d6_a26 (*27 activity) = 1; cyp2d6_a27 (*29 activity) = 0.5; cyp2d6_a28 (*29x2 activity) = 1; cyp2d6_a29 (*2x2 activity) = 2; cyp2d6_a30 (*2x3 activity) = 3; cyp2d6_a31 (*2x4 activity) = 4; cyp2d6_a32 (*2x5 activity) = 5; cyp2d6_a33 (*2x6 activity) = 6; cyp2d6_a34 (*3 activity) = 0; cyp2d6_a35 (*31 activity) = 0
cyp2d6_a36 (*33 activity) = 1; cyp2d6_a37 (*34 activity) = 1; cyp2d6_a38 (*35 activity) = 1; cyp2d6_a39 (*35x2 activity) = 2; cyp2d6_a40 (*36 activity) = 0; cyp2d6_a41 (*36x2 activity) = 0; cyp2d6_a42 (*38 activity) = 0; cyp2d6_a43 (*39 activity) = 1; cyp2d6_a44 (*3x2 activity) = 0; cyp2d6_a45 (*4 activity) = 0; cyp2d6_a46 (*40 activity) = 0; cyp2d6_a47 (*41 activity) = 0.5
cyp2d6_a48 (*41x2 activity) = 1; cyp2d6_a49 (*41x3 activity) = 1.5; cyp2d6_a50 (*42 activity) = 0; cyp2d6_a51 (*44 activity) = 0; cyp2d6_a52 (*45 activity) = 1; cyp2d6_a53 (*45x2 activity) = 2; cyp2d6_a54 (*46 activity) = 1; cyp2d6_a55 (*47 activity) = 0; cyp2d6_a56 (*48 activity) = 1; cyp2d6_a57 (*49 activity) = 0.5; cyp2d6_a58 (*4x2 activity) = 0; cyp2d6_a59 (*4x3 activity) = 0
cyp2d6_a60 (*4x4 activity) = 0; cyp2d6_a61 (*4x5 activity) = 0; cyp2d6_a62 (*5 activity) = 0; cyp2d6_a63 (*50 activity) = 0.5; cyp2d6_a64 (*51 activity) = 0; cyp2d6_a65 (*53 activity) = 1; cyp2d6_a66 (*54 activity) = 0.5; cyp2d6_a67 (*55 activity) = 0.5; cyp2d6_a68 (*56 activity) = 0; cyp2d6_a69 (*57 activity) = 0; cyp2d6_a70 (*59 activity) = 0.5; cyp2d6_a71 (*6 activity) = 0
cyp2d6_a72 (*60 activity) = 0; cyp2d6_a73 (*62 activity) = 0; cyp2d6_a74 (*68 activity) = 0; cyp2d6_a75 (*69 activity) = 0; cyp2d6_a76 (*6x2 activity) = 0; cyp2d6_a77 (*7 activity) = 0; cyp2d6_a78 (*8 activity) = 0; cyp2d6_a79 (*81 activity) = 0; cyp2d6_a80 (*9 activity) = 0.5; cyp2d6_a81 (*92 activity) = 0; cyp2d6_a82 (*96 activity) = 0; cyp2d6_a83 (*99 activity) = 0
cyp2d6_a84 (*9x2 activity) = 1; cyp2d6_ac (custom allele activity) = 1; cyp2d6_allele1 (allele 1) = 0; cyp2d6_allele2 (allele 2) = 0